3-(1-hexylcyclobut-1-yl)-6a,7,8,9,10,10a-hexahydro-6,6-dimethyl-6H-dibenzo(b,d)pyran-1,9 diol
Rattus norvegicus, Comparative Toxicogenomics Database, MeSH C553282

Effects on cell and tissue processes:
- 3-(1-hexylcyclobut-1-yl)-6a,7,8,9,10,10a-hexahydro-6,6-dimethyl-6H-dibenzo(b,d)pyran-1,9 diol promotes the reaction [8-Hydroxy-2-(di-n-propylamino)tetralin results in increased muscle contraction], in Lip (PMID 30460515)
- 3-(1-hexylcyclobut-1-yl)-6a,7,8,9,10,10a-hexahydro-6,6-dimethyl-6H-dibenzo(b,d)pyran-1,9 diol results in increased muscle contraction, in Lip (PMID 30460515)
- N-(2-(4-(2-methoxyphenyl)-1-piperazinyl)ethyl)-N-(2-pyridinyl)cyclohexanecarboxamide analog inhibits the reaction [3-(1-hexylcyclobut-1-yl)-6a,7,8,9,10,10a-hexahydro-6,6-dimethyl-6H-dibenzo(b,d)pyran-1,9 diol results in increased muscle contraction], in Lip (PMID 30460515)
- Rimonabant inhibits the reaction [3-(1-hexylcyclobut-1-yl)-6a,7,8,9,10,10a-hexahydro-6,6-dimethyl-6H-dibenzo(b,d)pyran-1,9 diol results in increased muscle contraction], in Lip (PMID 30460515)
